SBML model, repository sybila/biodivine-boolean-models: T-LGL Survival Network 2008 (part 2 of 2)

Publication: PMID 18852469

T cell large granular lymphocyte (T-LGL) leukemia features a clonal expansion of antigen-primed, competent, cytotoxic T lymphocytes (CTL). To systematically understand signaling components that determine the survival of CTL in T-LGL leukemia, we constructed a T-LGL survival signaling network by integrating the signaling pathways involved in normal CTL activation and the known deregulations of survival signaling in leukemic T-LGL. This network was subsequently translated into a predictive, discrete, dynamic model. Our model suggests that the persistence of IL-15 and PDGF is sufficient to reproduce all known deregulations in leukemic T-LGL. This finding leads to the following predictions: (i) Inhibiting PDGF signaling induces apoptosis in leukemic T-LGL. (ii) Sphingosine kinase 1 and NF?B are essential for the long-term survival of CTL in T-LGL leukemia. (iii) NF?B functions downstream of PI3K and prevents apoptosis through maintaining the expression of myeloid cell leukemia sequence 1. (iv) T box expressed in T cells (T-bet) should be constitutively activated concurrently with NF?B activation to reproduce the leukemic T-LGL phenotype. We validated these predictions experimentally. Our study provides a model describing the signaling network involved in maintaining the long-term survival of competent CTL in humans. The model will be useful in identifying potential therapeutic targets for T-LGL leukemia and generating long-term competent CTL necessary for tumor and cancer vaccine development.

- Apoptosis: symbol S_49; in cytosol; initial 0; levels 0-1. Cell death
- FYN: symbol S_50; in cytosol; initial 0; levels 0-1. FYN oncogene related to SRC, FGR, YES
- FLIP: symbol S_51; in cytosol; initial 0; levels 0-1. FLICE inhibitory protein/ CASP8 and FADD-like apoptosis regulator For more info:
- FasL: symbol S_53; in cytosol; initial 0; levels 0-1. Fas ligand (TNF superfamily, member 6) UniProt Accession ID: P48023
- Cytoskeleton_signaling: symbol S_54; in cytosol; initial 0; levels 0-1. Indication of the cellular activities
- ERK: symbol S_55; in cytosol; initial 0; levels 0-1. From the paper [1]: MAPK1 = mitogen-activated protein kinase 1 UniProt ID: P28482 Gene Name: MAPK1 Gene ID: 5594 MAPK3 = mitogen-activated protein kinase 3
- IAP: symbol S_56; in cytosol; initial 0; levels 0-1. baculoviral IAP repeat-containing 2 (BIRC2) UniProt Accession ID: Q13490 baculoviral IAP repeat-containing 3 (BIRC3) UniProt Accession ID: Q13489 baculoviral IAP repeat-containing 4 (BIRC4)
- P2: symbol S_57; in cytosol; initial 0; levels 0-1. T cell activation signal stimulation
- MCL1: symbol S_58; in cytosol; initial 0; levels 0-1. myeloid cell leukemia sequence 1 (BCL2-related) UniProt AccessionID: Q07820 For more info:
- ZAP70: symbol S_59; in cytosol; initial 0; levels 0-1. zeta-chain (TCR) associated protein kinase 70kDa
- JAK: symbol S_60; in cytosol; initial 0; levels 0-1. Janus kinase 1 (a protein tyrosine kinase) UniProt AccessionID: P23458 Janus kinase 2 (a protein tyrosine kinase) UniProt AccessionI
- IL2RAT: symbol S_61; in cytosol; initial 0; levels 0-1. transcript of interleukin 2 recoptor, alpha

Logical rules
- NFAT: level 1 if S_17 = 1 and not (S_49 = 1); otherwise 0
   inputs: PI3K (activates), Apoptosis (inhibits)
   PI3K positively regulates NFAT [1]. Apoptosis negatively regulates NFAT [1].
- IFNGT: level 1 if S_2 = 1 and not (S_49 = 1) or S_42 = 1 and not (S_49 = 1) or S_48 = 1 and not (S_49 = 1); otherwise 0
   inputs: TBET (activates), NFAT (activates), Apoptosis (inhibits), STAT3 (activates)
   STAT3 positively regulates IFNGT [1]. NFAT positively regulates IFNGT [1, 2]. TBET positively regulates IFNGT [1, 3]. Apoptosis negatively regulates IFNGT [1].
- Ceramide: level 1 if S_9 = 1 and not (S_49 = 1 or S_30 = 1); otherwise 0
   inputs: Fas (activates), S1P (inhibits), Apoptosis (inhibits)
   Fas positively regulates Ceramide [1]. Apoptosis negatively regulates Ceramide [1]. S1P negatively regulates Ceramide [1, 2].
- GPCR: level 1 if S_30 = 1 and not (S_49 = 1); otherwise 0
   inputs: S1P (activates), Apoptosis (inhibits)
   S1P positively regulates GPCR [1, 2, 3, 4]. Apoptosis negatively regulates GPCR [1].
- FasT: level 1 if S_37 = 1 and not (S_49 = 1); otherwise 0
   inputs: NFKB (activates), Apoptosis (inhibits)
   NFKB positively regulates FasT [1, 2]. Apoptosis negatively regulates FasT [1].
- Fas: level 1 if S_8 = 1 and S_53 = 1 and not (S_49 = 1 or S_12 = 1); otherwise 0
   inputs: FasT (activates), FasL (activates), Apoptosis (inhibits), sFas (inhibits)
   FasT in conjunction with FasL positively regulates FAS [1, 2]. Apoptosis negatively regulates Fas [1]. sFAS negatively regulates Fas [1, 3]
- GZMB: level 1 if S_42 = 1 and not (S_49 = 1) or S_11 = 1 and S_15 = 1 and not (S_49 = 1); otherwise 0
   inputs: IFNG (activates), TBET (activates), CREB (activates), Apoptosis (inhibits)
   CREB in conjunction with IFNG positively regulate GZMB [1]. TBET positively regulates GZMB [1, 2]. Apoptosis negatively regulates GZMB [1].
- CREB: level 1 if S_55 = 1 and S_41 = 1 and not (S_49 = 1); otherwise 0
   inputs: IFN (activates), Apoptosis (inhibits), ERK (activates)
   ERK positively regulates CREB [1, 3, 4]. IFN positively regulates CREB [1, 2]. Apoptosis negatively regulates CREB [1].
- sFas: level 1 if S_8 = 1 and not (S_49 = 1); otherwise 0
   inputs: FasT (activates), Apoptosis (inhibits)
   FasT positively regulates sFas [1]. Apoptosis negatively regulates sFas [1].
- SPHK1: level 1 if S_19 = 1 and not (S_49 = 1); otherwise 0
   inputs: PDGFR (activates), Apoptosis (inhibits)
   PDGFR positively regulates SPHK1 [1, 2, 3]. Apoptosis negatively regulates SPHK1 [1].
- GRB2: level 1 if S_59 = 1 and not (S_49 = 1) or S_45 = 1 and not (S_49 = 1); otherwise 0
   inputs: IL2RB (activates), ZAP70 (activates), Apoptosis (inhibits)
   ZAP70 positively regulates Grb2 [1]. IL2RB positively regulates Grb2 [1, 2]. Apoptosis negatively regulates Grb2 [1].
- IFNG: level 1 if S_1 = 1 and S_3 = 1 and not (S_26 = 1 or S_49 = 1 or S_57 = 1) or S_32 = 1 and S_3 = 1 and not (S_26 = 1 or S_49 = 1 or S_57 = 1) or S_20 = 1 and S_3 = 1 and not (S_26 = 1 or S_49 = 1 or S_57 = 1); otherwise 0
   inputs: Stimuli (activates), P2 (inhibits), IFNGT (activates), SMAD (inhibits), IL2 (activates), Apoptosis (inhibits), IL15 (activates)
   IL15 positively regulates IFNG [1]. IL2 positively regulates IFNG [1]. IFNG
- GAP: level 1 if S_19 = 1 and S_16 = 1 and not (S_20 = 1 or S_1 = 1 or S_49 = 1) or S_46 = 1 and not (S_20 = 1 or S_1 = 1 or S_49 = 1); otherwise 0
   inputs: PDGFR (activates), RAS (activates), IL2 (inhibits), IL15 (inhibits), Apoptosis (inhibits), GAP (activates)
   RAS positively regulates GAP [1, 2]. GAP in conjunction with PDGFR positively regulate GAP [1, 3]. Apoptosis negatively regulates GAP [1]. IL15 negatively regulates GAP [1]. IL2 negatively regulates GAP [1].
- PI3K: level 1 if S_19 = 1 and not (S_49 = 1) or S_46 = 1 and not (S_49 = 1); otherwise 0
   inputs: PDGFR (activates), RAS (activates), Apoptosis (inhibits)
   RAS or PDGFR independently positively regulate PI3K [1, 2, 3]. Apoptosis negatively regulates PI3K [1].
- PDGFR: level 1 if S_30 = 1 and not (S_49 = 1) or S_4 = 1 and not (S_49 = 1); otherwise 0
   inputs: PDGF (activates), S1P (activates), Apoptosis (inhibits)
   S1P positively regulates PDGFR [1, 2]. PDGF positively regulates PDGFR [1, 2]. Apoptosis negatively regulates PDGFR [1].
- IL2: level 1 if S_48 = 1 and not (S_42 = 1 or S_49 = 1) or S_2 = 1 and not (S_42 = 1 or S_49 = 1) or S_37 = 1 and not (S_42 = 1 or S_49 = 1); otherwise 0
   inputs: TBET (inhibits), NFKB (activates), NFAT (activates), STAT3 (activates), Apoptosis (inhibits)
   STAT3 positively regulates IL2 [1]. NFAT positively regulates IL2 [1, 3]. NFKB positively regulates IL2 [1, 3, 4, 5]. Apoptosis negatively regulates IL2 [1]. TBET negatively regulates IL2 [1, 2].
- MEK: level 1 if S_46 = 1 and not (S_49 = 1); otherwise 0
   inputs: RAS (activates), Apoptosis (inhibits)
   RAS positively regulates Mek [1]. Apoptosis negatively regulates Mek [1].
- TPL2: level 1 if S_17 = 1 and S_44 = 1 and not (S_49 = 1) or S_52 = 1 and not (S_49 = 1); otherwise 0
   inputs: PI3K (activates), TNF (activates), TAX (activates), Apoptosis (inhibits)
   TAX positively regulates Tpl2 [1, 4]. PI3K in conjunction with TNF positively regulates Tpl2 [1, 2, 3]. Apoptosis negatively regulates Tpl2 [1].
- Proliferation: level 1 if S_48 = 1 and not (S_49 = 1 or S_25 = 1); otherwise 0
   inputs: P27 (inhibits), Apoptosis (inhibits), STAT3 (activates)
   STAT3 positively regulates Proliferation [1]. Apoptosis negatively regulates Proliferation [1]. P27 negatively regulates Proliferation [1, 2].
- LCK: level 1 if S_45 = 1 and not (S_59 = 1 or S_49 = 1) or S_34 = 1 and not (S_59 = 1 or S_49 = 1) or S_6 = 1 and not (S_49 = 1); otherwise 0
   inputs: IL2RB (activates), CD45 (activates), TCR (activates), ZAP70 (inhibits), Apoptosis (inhibits)
   CD45 activates LCK [1, 2, 5]. IL2RB activates LCK [1, 7]. TCR activates LCK [1, 2, 4, 5, 6]. Apoptosis negatively regulates LCK [1]. ZAP70 negatively regulates LCK [1]
- P27: level 1 if S_48 = 1 and not (S_49 = 1); otherwise 0
   inputs: Apoptosis (inhibits), STAT3 (activates)
   STAT3 positively regulates p27 [1, 2]. Apoptosis negatively regulates p27 [1].
- SMAD: level 1 if S_7 = 1 and not (S_49 = 1); otherwise 0
   inputs: GPCR (activates), Apoptosis (inhibits)
   GPCR positively regulates SMAD [1, 2]. Apoptosis negatively regulates SMAD [1]
- DISC: level 1 if S_8 = 1 and (S_9 = 1 and S_20 = 1 or S_9 = 1 and not (S_51 = 1) or S_5 = 1) and not (S_49 = 1); otherwise 0
   inputs: Fas (activates), FLIP (inhibits), FasT (activates), IL2 (activates), Apoptosis (inhibits), Ceramide (activates)
   Ceramide positively regulates DISC [1]. FasT in conjunction with either Fas or IL2 activates DISC [1, 2, 3, 4]. FLIP negative regulates DISC [1, 5]. Apoptosis negatively regulates DISC [1].
- SOCS: level 1 if S_60 = 1 and not (S_1 = 1 or S_20 = 1 or S_49 = 1); otherwise 0
   inputs: JAK (activates), IL2 (inhibits), IL15 (inhibits), Apoptosis (inhibits)
   JAK positively regulates SOCS [1, 2]. Apoptosis negatively regulates SOCS [1]. IL15 negatively regulates SOCS [1]. IL2 negatively regulates SOCS [1]
- TRADD: level 1 if S_44 = 1 and not (S_56 = 1 or S_31 = 1 or S_49 = 1); otherwise 0
   inputs: A20 (inhibits), TNF (activates), Apoptosis (inhibits), IAP (inhibits)
   TNF positively regulates TRADD [1]. Apoptosis negatively regulates TRADD [1]. A20 directly inhibits TRADD [1, 3]. IAP directly inhibits TRADD [1, 2]
- S1P: level 1 if S_13 = 1 and not (S_49 = 1 or S_5 = 1); otherwise 0
   inputs: SPHK1 (activates), Apoptosis (inhibits), Ceramide (inhibits)
   SPHK1 positively regulates S1P [1, 2, 3]. Apoptosis negatively regulates S1P [1]. Ceramide negatively regulates S1P [1, 4]
- A20: level 1 if S_37 = 1 and not (S_49 = 1); otherwise 0
   inputs: NFKB (activates), Apoptosis (inhibits)
   NFKB positively regulates A20 [1]. Apoptosis negatively regulates A20 [1].
- CTLA4: level 1 if S_34 = 1 and not (S_49 = 1); otherwise 0
   inputs: TCR (activates), Apoptosis (inhibits)
   TCR positively regulates CTLA4 [1, 2]. Apoptosis negatively regulates CTLA4 [1].
- TCR: level 1 if S_32 = 1 and not (S_33 = 1 or S_49 = 1); otherwise 0
   inputs: Stimuli (activates), CTLA4 (inhibits), Apoptosis (inhibits)
   Stimuli positively regulates TCR [1, 2]. Apoptosis negatively regulates TCR [1]. CTLA4 negatively regulates TCR [1, 3].
- IL2RBT: level 1 if S_55 = 1 and S_42 = 1 and not (S_49 = 1); otherwise 0
   inputs: TBET (activates), Apoptosis (inhibits), ERK (activates)
   ERK and TBET in conjunction activates IL2RBT [1, 2, 3, 4]. Apoptosis negatively regulates IL2RBT [1].
- PLCG1: level 1 if S_19 = 1 and not (S_49 = 1) or S_14 = 1 and not (S_49 = 1); otherwise 0
   inputs: PDGFR (activates), Apoptosis (inhibits), GRB2 (activates)
   GRB2 positively regulates PLCG1 [1]. PDGFR positively regulates PLCG1 [1, 2]. Apoptosis negatively regulates PLCG1 [1].
- NFKB: level 1 if S_22 = 1 and not (S_49 = 1) or S_17 = 1 and not (S_49 = 1) or S_51 = 1 and S_29 = 1 and S_56 = 1 and not (S_49 = 1); otherwise 0
   inputs: FLIP (activates), PI3K (activates), TRADD (activates), TPL2 (activates), Apoptosis (inhibits), IAP (activates)
   PI3K positively regulates NFKB [1]. TPL2 positively regulates NFKB [1]. FLIP in conjunction with TRADD and IAP positively regulates NFKB [1, 2]. Apoptosis negatively regulates NFKB [1].
- Caspase: level 1 if S_29 = 1 and S_43 = 1 and not (S_56 = 1 or S_49 = 1) or S_10 = 1 and S_43 = 1 and not (S_56 = 1 or S_49 = 1) or S_27 = 1 and not (S_49 = 1); otherwise 0
   inputs: DISC (activates), TRADD (activates), GZMB (activates), Apoptosis (inhibits), BID (activates), IAP (inhibits)
   BID in conjunction with either TRADD or GZMB positively regulates Caspase [1, 2, 6, 7, 8, 9]. DISC positively regulates Caspsase [1, 2]. Apoptosis negatively regulates Caspase [1]. IAP negatively regulates Caspase [1, 3, 4, 5].
- IL2RA: level 1 if S_20 = 1 and S_61 = 1 and not (S_39 = 1 or S_49 = 1); otherwise 0
   inputs: IL2RA (inhibits), IL2RAT (activates), IL2 (activates), Apoptosis (inhibits)
   IL2 positively regulates IL2RA [1, 3]. IL2RA positively regulates IL2RA [1, 2]. IL2RAT positively regulates IL2RA [1]. Apoptosis negatively regulates IL2RA [1]
- BclxL: level 1 if S_37 = 1 and not (S_43 = 1 or S_27 = 1 or S_49 = 1 or S_10 = 1) or S_48 = 1 and not (S_43 = 1 or S_27 = 1 or S_49 = 1 or S_10 = 1); otherwise 0
   inputs: NFKB (activates), DISC (inhibits), GZMB (inhibits), Apoptosis (inhibits), STAT3 (activates), BID (inhibits)
   STAT3 positively regulates Bclxl [1]. NFKB positively regulates Bclxl [1, 4, 5].
- TBET: level 1 if S_60 = 1 and not (S_49 = 1) or S_42 = 1 and not (S_49 = 1); otherwise 0
   inputs: TBET (activates), JAK (activates), Apoptosis (inhibits)
   TBET positively regulates itself [1]. JAK positively regulates TBET [1, 2]. Apoptosis negatively regulates TBET [1]
- BID: level 1 if S_10 = 1 and not (S_40 = 1 or S_49 = 1 or S_58 = 1) or S_38 = 1 and not (S_40 = 1 or S_49 = 1 or S_58 = 1); otherwise 0
   inputs: BclxL (inhibits), GZMB (activates), Apoptosis (inhibits), Caspase (activates), MCL1 (inhibits)
   Caspase positively regulates BID [1, 3, 4]. GZMB positively regulates BID [1, 2, 5, 6]. Apoptosis negatively regulates BID [1]. Bclxl negatively regulates BID [1]. MCL1 negatively regulates BID [1, 7].
- TNF: level 1 if S_37 = 1 and not (S_49 = 1); otherwise 0
   inputs: NFKB (activates), Apoptosis (inhibits)
   NFKB positively regulates TNF [1, 2]. Apoptosis negatively regulates TNF [1]
- IL2RB: level 1 if S_35 = 1 and (S_20 = 1 or S_1 = 1) and not (S_49 = 1); otherwise 0
   inputs: IL2RBT (activates), IL2 (activates), IL15 (activates), Apoptosis (inhibits)
   Il2RBT in conjunction with either IL15 or IL2 positively regulates IL2RB [1, 2, 3, 4]. Apoptosis negatively regulates IL2RB [1].
- RAS: level 1 if S_36 = 1 and not (S_49 = 1 or S_16 = 1) or S_14 = 1 and not (S_49 = 1 or S_16 = 1); otherwise 0
   inputs: PLCG1 (activates), Apoptosis (inhibits), GRB2 (activates), GAP (inhibits)
   GRB2 positively regulates Ras [1]. PDGFR positively regulates Ras [1]. Apop
- RANTES: level 1 if S_37 = 1 and not (S_49 = 1); otherwise 0
   inputs: NFKB (activates), Apoptosis (inhibits)
   NFKB positively regulates RANTES [1, 2, 3]. Apoptosis negatively regulates RANTES [1].
- STAT3: level 1 if S_60 = 1 and not (S_49 = 1); otherwise 0
   inputs: JAK (activates), Apoptosis (inhibits)
   JAK positively regulates STAT3 [1, 2, 3]. Apoptosis negatively regulates STAT3 [1]
- Apoptosis: level 1 if S_38 = 1 or S_49 = 1; otherwise 0
   inputs: Apoptosis (activates), Caspase (activates)
   Apoptosis positively regulates Apoptosis [1]. Caspase positively regulates Apoptosis [1].
- FYN: level 1 if S_45 = 1 and not (S_49 = 1) or S_34 = 1 and not (S_49 = 1); otherwise 0
   inputs: IL2RB (activates), TCR (activates), Apoptosis (inhibits)
   TCR positively regulates FYN [1, 2]. IL2RB positively regulates FYN [1, 3]. Apoptosis negatively regulates FYN [1].
- FLIP: level 1 if S_37 = 1 and not (S_49 = 1 or S_27 = 1) or S_11 = 1 and S_15 = 1 and not (S_49 = 1 or S_27 = 1); otherwise 0
   inputs: IFNG (activates), DISC (inhibits), NFKB (activates), CREB (activates), Apoptosis (inhibits)
   NFKB positively regulates FLIP [1, 2]. CREB in conjunction with IFNG positively regulates FLIP [1, 3, 4]. Apoptosis negatively regulates FLIP [1]. DISC negatively regulates FLIP [1].
- FasL: level 1 if S_2 = 1 and not (S_49 = 1) or S_37 = 1 and not (S_49 = 1) or S_48 = 1 and not (S_49 = 1) or S_55 = 1 and not (S_49 = 1); otherwise 0
   inputs: NFKB (activates), NFAT (activates), Apoptosis (inhibits), STAT3 (activates), ERK (activates)
   ERK positively regulates FASL [1]. STAT3 positively regulates FASL [1]. NFKB positively regulates FASL [1, 2]. NFAT positively regulates FASL [1, 3]. Apoptosis negatively regulates FASL [1].
- Cytoskeleton_signaling: level 1 if S_50 = 1 and not (S_49 = 1); otherwise 0
   inputs: FYN (activates), Apoptosis (inhibits)
   FYN positively regulates Cytoskeleton_signaling [1]. Apoptosis negatively regulates Cytoskeleton_signaling [1].
- ERK: level 1 if S_21 = 1 and S_17 = 1 and not (S_49 = 1); otherwise 0
   inputs: MEK (activates), PI3K (activates), Apoptosis (inhibits)
   MEK in conjunction with PI3K positively regulates Erk [1, 2, 3]. Apoptosis negatively regulates Erk [1].
- IAP: level 1 if S_37 = 1 and not (S_43 = 1 or S_49 = 1); otherwise 0
   inputs: NFKB (activates), Apoptosis (inhibits), BID (inhibits)
   NFKB activates the transcription of IAP [1, 2, 3]. BID negatively regulates IAP [1]. Apoptosis negatively regulates IAP [1]
- P2: level 1 if S_15 = 1 and not (S_18 = 1 or S_49 = 1) or S_57 = 1 and not (S_18 = 1 or S_49 = 1); otherwise 0
   inputs: IFNG (activates), P2 (activates), Apoptosis (inhibits), Stimuli2 (inhibits)
   IFNG positively regulates P2 [1]. P2 positively regulates P2 [1]. Apoptosis negatively regulates P2 [1]. Stimuli2 negatively regulates P2 [1].
- MCL1: level 1 if S_45 = 1 and S_17 = 1 and S_37 = 1 and S_48 = 1 and not (S_49 = 1); otherwise 0
   inputs: IL2RB (activates), PI3K (activates), NFKB (activates), STAT3 (activates), Apoptosis (inhibits)
   IL2RB, NFKB, PI3K, and STAT3 all in conjunction positively regulates MCL1 [1, 2, 3, 4, 5, 6, 7, 8]. Apoptosis negatively regulates MCL1 [1].
- ZAP70: level 1 if S_24 = 1 and not (S_49 = 1 or S_50 = 1); otherwise 0
   inputs: FYN (inhibits), Apoptosis (inhibits), LCK (activates)
   LCK positively regulates ZAP70 [1, 2, 3]. FYN negatively regulates ZAP70 [1]. Apoptosis negatively regulates ZAP70 [1].
- JAK: level 1 if S_39 = 1 and not (S_28 = 1 or S_49 = 1 or S_6 = 1) or S_15 = 1 and not (S_28 = 1 or S_49 = 1 or S_6 = 1) or S_45 = 1 and not (S_28 = 1 or S_49 = 1 or S_6 = 1) or S_47 = 1 and not (S_28 = 1 or S_49 = 1 or S_6 = 1); otherwise 0
   inputs: IFNG (activates), IL2RA (activates), IL2RB (activates), CD45 (inhibits), RANTES (activates), SOCS (inhibits), Apoptosis (inhibits)
   IFNG positively regulates JAK [1, 2]. IL2RA positively regulates JAK [1, 3, 4]. IL2RB positively regulates JAK [1, 6]. RANTES positively regulates JAK [1, 7]. Apoptosis negatively regulates JAK [1]. CD45 negatively regulates JAK [1, 5]. SOCS negatively regulates JAK [1].
- IL2RAT: level 1 if S_20 = 1 and (S_37 = 1 or S_48 = 1) and not (S_49 = 1); otherwise 0
   inputs: NFKB (activates), IL2 (activates), Apoptosis (inhibits), STAT3 (activates)
   IL2 in conjunction with either STAT3 or NFKB positively regulates IL2RAT [1, 2, 3, 4]. Apoptosis negatively regulates IL2RAT [1].